β-(1,4)-mannan degradation

Organisms with evidence: Bacteroides fragilis NCTC 9343, Hominimerdicola alba 7 = DSM 20455, Acetivibrio thermocellus ATCC 27405, Pyrococcus horikoshii, Mycoplasmoides pneumoniae M129, Arabidopsis thaliana, Escherichia coli str. K-12 substr. MG1655, Pseudomonas aeruginosa, Sulfurisphaera tokodaii
Source: MetaCyc
The source copy stores no step order; order and directions below are inferred from shared metabolites.

Identifier: PWY-7456
Synonyms: β-(1,4)-mannan degradation; plant mannan degradation
Pathway class: Polysaccharide Degradation
Expected taxonomic range: Bacteria
Key reactions: beta-1,4-mannooligosaccharide phosphorylase; 4-O-beta-D-mannosyl-D-glucose phosphorylase; mannobiose 2-epimerase; 1,4-beta-mannanase

Steps:
1. a β-(1,4)-D-mannan + H2O => β-1,4-D-mannobiose (EC 3.2.1.100; 3.2.1.100-RXN)
   enzyme: 1,4-β-mannanase [Bacteroides fragilis], encoded by manA (Q5LH69); activated by Mn2+; inhibited by Hg2+, p-chloromercuribenzoate, diethylpyrocarbonate, N-bromosuccinimide, Cu2+
2. β-1,4-D-mannobiose <=> β-D-mannosyl-(1→4)-D-glucose (EC 5.1.3.11; RXN-15344)
   enzyme: mannobiose 2-epimerase [Bacteroides fragilis], encoded by bfce (BF0774)
3. β-D-mannosyl-(1→4)-D-glucose + phosphate <=> D-glucopyranose + α-D-mannose 1-phosphate (EC 2.4.1.281; RXN-12977)
   enzyme: 4-O-β-D-mannosyl-D-glucose phosphorylase [Hominimerdicola alba 7 = DSM 20455], encoded by Rumal_0852
   enzyme: 4-O-β-D-mannosyl-D-glucose phosphorylase [Bacteroides fragilis], encoded by BF0772
4. a β-(1,4)-D-mannan + H2O => 2 β-(1,4)-mannan oligosaccharide (EC 3.2.1.78; 3.2.1.78-RXN)
   enzyme: mannanase [Clostridium thermocellum], encoded by manB (Q9F1T9), manA (A3DJ81)
5. a β-(1,4)-mannan oligosaccharide + phosphate <=> a β-(1,4)-mannan oligosaccharide + α-D-mannose 1-phosphate (EC 2.4.1.319; RXN-15202)
   enzyme: β-1,4-mannooligosaccharide phosphorylase [Hominimerdicola alba 7 = DSM 20455], encoded by Rumal_0099
6. α-D-mannose 1-phosphate <=> D-mannopyranose 6-phosphate (EC 5.4.2.8; PHOSMANMUT-RXN)
   enzyme: phosphomannose mutase [Pyrococcus horikoshii], encoded by PH0923 (O58651)
   enzyme: phosphomannomutase [Mycoplasma pneumoniae], encoded by manB (MPN_066)
   enzyme: phosphomannomutase [Arabidopsis thaliana], encoded by AT2G45790 (At2g45790); activated by α-glucose 1,6-bisphosphate
   enzyme: phosphomannomutase, gene not recorded
   enzyme: phosphomannomutase [Escherichia coli], encoded by cpsG (b2048); located in cytosol
   enzyme: phosphomannomutase [Pseudomonas aeruginosa], encoded by algC (PA5322); cofactors: Mg2+
   follows step 3
7. D-mannopyranose 6-phosphate <=> β-D-fructofuranose 6-phosphate (EC 5.3.1.8; MANNPISOM-RXN)
   enzyme: phosphomannose isomerase, gene not recorded
   enzyme: phosphomannose isomerase [Pseudomonas aeruginosa], encoded by algA (PA3551); activated by Co2+, Ni2+, Mg2+, Mn2+; inhibited by L-dithiothreitol
   enzyme: mannose-6-phosphate isomerase [Escherichia coli], encoded by manA (b1613); cofactors: Zn2+; inhibited by 5-phospho-D-arabinonohydroxamate (competitive); located in cytosol
   enzyme: phosphomannose isomerase [Pyrococcus horikoshii], encoded by PH0925 (O58649)
   enzyme: mannose-6-phosphate isomerase [Sulfolobus tokodaii], encoded by ST0242 (STK_02420)
   enzyme: phosphomannose isomerase, gene not recorded; inhibited by 2-deoxy-6-phospho-D-gluconate (competitive), D-erythrose 4-phosphate (competitive), D-mannitol 1-phosphate (competitive), D-mannonate 6-phosphate (competitive)

Genes (13): manA, bfce, Rumal_0852, BF0772, manB, Rumal_0099, PH0923, AT2G45790, cpsG, algC, algA, PH0925, ST0242
